IFNAR2: innate immunity interactions
Curated in InnateDB. Organism: Homo sapiens.

- CREBBP interacts with IFNAR2 (physical association). anti bait coimmunoprecipitation, epithelial cell, cervical cancer cell line, PMID 17923090; affinity chromatography technology, PMID 17923090
- Complex of 3 interactors (physical association). cross-linking study, PMID 9312047
- Complex of 3 interactors (physical association). pull down, kidney cell line, PMID 18456457
- Complex of 3 interactors (physical association). x-ray crystallography, PMID 21854986
- IFNA2 physically interacts with IFNAR2 (physical interaction). surface plasmon resonance, PMID 10984492; x-ray crystallography, PMID 21854986; pull down, PMID 10339405
- IFNAR2 interacts with BCL6 (physical association; IFNAR2 dna). chromatin immunoprecipitation assay, B cell, ascites, PMID 19965633
- IFNAR2 interacts with GNB2L1 (physical association). two hybrid, PMID 11046044; pull down, PMID 11046044; anti bait coimmunoprecipitation, Burkitt lymphoma cell line, PMID 11046044; affinity chromatography technology, PMID 11046044
- IFNAR2 interacts with IFNA2 (physical association). biochemical, PMID 10395669; nuclear magnetic resonance, PMID 17001036; solid phase assay, PMID 18027911; surface plasmon resonance, PMID 18027911; cross-linking study, PMID 10339405
- IFNAR2 interacts with IL22 (physical association). coimmunoprecipitation, PMID 10875937
- IFNAR2 interacts with IRF9 (physical association). anti bait coimmunoprecipitation, epithelial cell, cervical cancer cell line, PMID 17923090; anti tag coimmunoprecipitation, kidney cell line, PMID 17923090; coimmunoprecipitation, kidney cell line, PMID 17923090; affinity chromatography technology, PMID 17923090
- IFNAR2 interacts with JAK1 (physical association). anti tag coimmunoprecipitation, PMID 16710296; anti bait coimmunoprecipitation, PMID 16710296; pull down, B cell, plasmacytoma cell line, PMID 12133952; pull down, PMID 16710296; affinity chromatography technology, PMID 16710296
- IFNAR2 interacts with MAPKAP1 (physical association). coimmunoprecipitation, epithelial cell, cervical cancer cell line, PMID 18687895
- IFNAR2 interacts with PCBP2 (physical association). coimmunoprecipitation, epithelial cell, cervical cancer cell line, PMID 18687895
- IFNAR2 interacts with STAT1 (physical association). pull down, fibrosarcoma cell line, PMID 9121453
- IFNAR2 interacts with STAT2 (physical association). pull down, PMID 11786546; anti tag coimmunoprecipitation, kidney cell line, PMID 11786546; pull down, fibrosarcoma cell line, PMID 9121453; affinity chromatography technology, PMID 11786546; affinity chromatography technology, PMID 17923090
- IFNAR2 physically interacts with IL10 (physical interaction). cross-linking study, PMID 9312047
- IFNAR2 physically interacts with IL10RA (physical interaction). anti bait coimmunoprecipitation, mononuclear cell, peripheral blood mononuclear cell, PMID 9312047
- IFNAR2 physically interacts with Stat4 (physical interaction). gst pull down, fibrosarcoma cell line, PMID 17095088; two hybrid, PMID 17095088; anti tag coimmunoprecipitation, fibrosarcoma cell line, PMID 17095088
- STAT2 physically interacts with IFNAR2 (physical interaction). gst pull down, PMID 12220192; surface plasmon resonance, PMID 12220192; pull down, PMID 11786546; pull down, PMID 9121453